TBRG1: innate immunity interactions
Curated in InnateDB. Organism: Homo sapiens.

- TBRG1 interacts with CEBPD (physical association; TBRG1 dna). chromatin immunoprecipitation assay, keratinocyte, breast, PMID 21072181; chromatin immunoprecipitation array, keratinocyte, breast, PMID 21072181